aloesone biosynthesis I (MetaCyc pathway; reactions matched in BKMS-react)

-  (EC 2.3.1): acetyl-CoA + malonyl-CoA + H+ = aloesone + coenzyme A + CO2 + H2O
   note: natural substrates
   ids: MetaCyc RXN-7342
Gene names in square brackets are Swiss-Prot proteins with that EC number.